Reaction: Fatty-Acids (MNXM728578) + 3-HYDROXYACYL-GROUP-OF-BACTERIAL-TOXIN (MNXM738800) = 3-ACYLOXYACYL-GROUP-OF-BACTERIAL-TOXIN (MNXM738790)
Not balanced or not checked.
Compounds:
- Fatty-Acids (MNXM728578; seedM:cpd27058), CHO2*, charge 0, SMILES [*]C(=O)O[H]
- 3-HYDROXYACYL-GROUP-OF-BACTERIAL-TOXIN (MNXM738800; seedM:cpd22016), C6H10O2*2, charge 0, SMILES [*]CCC[C@@H](O)CC([*])=O
- 3-ACYLOXYACYL-GROUP-OF-BACTERIAL-TOXIN (MNXM738790; seedM:cpd21994), C10H15O3*3, charge 0, SMILES [*]CCCC(=O)O[C@H](CCC[*])CC([*])=O

The same reaction in each source database:
- ModelSEED: 3-ACYLOXYACYL-GROUP-OF-BACTERIAL-TOXIN = 3-HYDROXYACYL-GROUP-OF-BACTERIAL-TOXIN + Fatty-Acids

Names: acyloxyacyl hydrolase; 3.1.1.77-RXN.c
EC numbers: 3.1.1.77 (acyloxyacyl hydrolase)
Source identifiers: ModelSEED rxn17783
MetaNetX MNXR174238
